Relations of Homo sapiens MYO1H in Comparative Toxicogenomics Database, through Pathway Commons
Pathway Commons computed the links between genes from records about chemicals. Many just mean that two genes share a chemical or a treatment in the cited papers.

MYO1H is affected by CGP 52608 [PMID 28238834]; benzo[a]pyrene [PMID 27901495]; bisphenol A [PMID 31601247]; rotenone [PMID 29955902].
MYO1H is in a complex with RORA.